Organism: Bacillus subtilis 168
Source: DBTBS 4.1

Genes; Synonyms; Direction; Genome position; function, COG ID and conserved groups, where given
rocD; -; 4144301..4145506; COG4992E; rocD-BAC-1 rocD-BAC-2 rocD-STA
rocE; -; 4142675..4144078; COG0833E; x0901-BAC-1 x0901-BAC-2
rocF; -; 4140735..4141625; arginase; rocF-BAC
Operon evidence: translational fusion with lacZ; Northern blotting
Reference: Gardan R, et al. (1995), BSORF
Comments:
Binding factor
Regulation; Location; Absolute position; Binding seq.(cis-element); Experimental evidence
AhrC; Positive; -18:+1; 4145553..4145571; CTTGCATTTATATAAAGGG
Miller CM, et al. (1997): GS FT
RocR; Positive; -130:-110; 4145663..4145683; TATGCAAAAGAATTTTGCACT
Gardan R, et al. (1995): DP RG HM
RocR; Positive; -89:-69; 4145622..4145642; ATATCAGAATGTTTTTGCACC
Gardan R, et al. (1995): DP HM
SigL; Promoter; -35:+5; 4145549..4145588; CTTGATTTGGCACAGAACTTGCATTTATATAAAGGGAAAG
Gardan R, et al. (1995): PE
Spo0A; Negative; ND; ND; ND
Molle V, et al. (2003): GS CH
Terminator sequence; Absolute position; Position from stop codon; Free energy [kcal/mol]
Downstream of
AAACCCCCGCACCCGCGGGGGTTTCAGCGTGTCGA >>>>>>> <<<<<<<
rocE

Regulated operon: rocDEF
